Relations of Homo sapiens SPRR3 in Comparative Toxicogenomics Database, through Pathway Commons
This database curates links between chemicals and genes. Its gene-to-gene pairs are inferred by rule, often only because both genes are linked to the same chemical, so the cited papers may not show a direct effect.

SPRR3 has its state changed by ABCC1 [PMID 12018890, 23052202, 26598702]; AQP9 [PMID 15336539, 16968895, 19100828, 23563754, 25953102, 26598702]; CSF3 [PMID 22940758, 26598702]; SLC2A1 [PMID 17064664, 26598702].
SPRR3 is affected by 2,3,7,8-tetrachlorodibenzodioxine [PMID 16704738, 23152189]; 5-fluorouracil [PMID 16584549]; 8-Br-cAMP [PMID 22079614]; Arsenic [PMID 25304211]; Arsenic Trioxide [PMID 26598702]; CGP 52608 [PMID 28238834]; Lactic Acid [PMID 30851411]; aflatoxin B1 [PMID 27153756]; all-trans-retinoic acid [PMID 25240866]; benzo[a]pyrene [PMID 27901495]; deoxynivalenol [PMID 23792671]; dipotassium bis[mu-tartrato(4-)]diantimonate(2-) trihydrate [PMID 28713220]; hydroquinone [PMID 25240866, 31256213]; isotretinoin [PMID 18769122]; methylarsonous acid [PMID 22108045]; nickel atom [PMID 25583101]; sodium arsenite [PMID 28713220, 34032870]; sodium dodecyl sulfate [PMID 25240866].
SPRR3 is in a complex with RORA.